MONOMER-11892 (cpd29337) in ModelSEED biochemistry

Consumed in:
- 15,16-Dihydrobiliverdin + MONOMER-11892 <=> Biliverdin + Reduced-ferredoxins (rxn27485, EC 1.3.7.2)
- (3Z)-Phycocyanobilin + MONOMER-11892 <=> Biliverdin + Reduced-ferredoxins (rxn27486, EC 1.3.7.5)